EC 2.5.1.24: discadenine synthase

Reaction catalysed:
- N(6)-dimethylallyladenine + S-adenosyl-L-methionine = discadenine + S-methyl-5'-thioadenosine + H(+)
Other names: discadenine synthetase
Class: Transferases (EC 2.-.-.-) > Transferring alkyl or aryl groups, other than methyl groups (EC 2.5.-.-) > Transferring alkyl or aryl groups, other than methyl groups (EC 2.5.1.-)
Rhea reactions: N(6)-dimethylallyladenine + S-adenosyl-L-methionine = discadenine + S-methyl-5'-thioadenosine + H(+) (RHEA:19581)
